MCFD2 (multiple coagulation factor deficiency 2)
Signalling relations curated in SPIKE. Organism: Homo sapiens.

Interacts with: LMAN1 [PMID 20138881]